# APOC2, apolipoprotein C-II (Homo sapiens)

Lipid-related gene in the LIPID MAPS Proteome Database (LMP000405). Gene ID 344. UniProt P02655.

Synonyms: APO-CII; APOC-II
Map Location: 19q13.2
Summary: This gene encodes a lipid-binding protein belonging to the apolipoprotein gene family. The protein is secreted in plasma where it is a component of very low density lipoprotein. This protein activates the enzyme lipoprotein lipase, which hydrolyzes triglycerides and thus provides free fatty acids for cells. Mutations in this gene cause hyperlipoproteinemia type IB, characterized by hypertriglyceridemia, xanthomas, and increased risk of pancreatitis and early atherosclerosis. This gene is present in a cluster with other related apolipoprotein genes on chromosome 19. Naturally occurring read-through transcription exists between this gene and the neighboring upstream apolipoprotein C-IV (APOC4) gene. [provided by RefSeq, Mar 2011]
Disease: Hyperlipoproteinemia 1B (HLPP1B) [MIM
Function: Component of chylomicrons, very low-density lipoproteins (VLDL), low-density lipoproteins (LDL), and high-density lipoproteins (HDL) in plasma. Plays an important role in lipoprotein metabolism as an activator of lipoprotein lipase. Both proapolipoprotein C-II and apolipoprotein C-II can activate lipoprotein lipase. In normolipidemic individuals, it is mainly distributed in the HDL, whereas in hypertriglyceridemic individuals, predominantly found in the VLDL and LDL.
Ptm: Proapolipoprotein C-II is synthesized as a sialic acid containing glycoprotein which is subsequently desialylated prior to its proteolytic processing.
Ptm: Proapolipoprotein C-II, the major form found in plasma undergoes proteolytic cleavage of its N-terminal hexapeptide to generate apolipoprotein C-II, which occurs as the minor form in plasma.
Similarity: Belongs to the apolipoprotein C2 family.
Subcellular Location: Secreted .
Tissue Specificity: Liver and intestine.
Reactome pathways: Chylomicron-mediated lipid transport; HDL-mediated lipid transport; Retinoid metabolism and transport
GO function: lipase inhibitor activity (IDA); lipid binding (IDA); lipoprotein lipase activator activity (IDA); phospholipase activator activity (IDA); phospholipase binding (IPI); protein homodimerization activity (IMP)
GO process: cholesterol efflux (IDA); cholesterol homeostasis (IC); chylomicron remnant clearance (IDA); chylomicron remodeling (IC); high-density lipoprotein particle clearance (IMP); lipid catabolic process (IEA); lipoprotein metabolic process (TAS); negative regulation of catalytic activity (IDA); negative regulation of cholesterol transport (IMP); negative regulation of lipid metabolic process (IDA); negative regulation of receptor-mediated endocytosis (IDA); negative regulation of very-low-density lipoprotein particle clearance (IDA); phospholipid efflux (IDA); phototransduction, visible light (TAS); positive regulation of fatty acid biosynthetic process (IDA); positive regulation of lipoprotein lipase activity (IDA); positive regulation of phospholipase activity (IDA); positive regulation of phospholipid catabolic process (IDA); positive regulation of triglyceride catabolic process (IDA); positive regulation of very-low-density lipoprotein particle remodeling (IC); retinoid metabolic process (TAS); reverse cholesterol transport (IC); small molecule metabolic process (TAS); triglyceride homeostasis (IMP); triglyceride-rich lipoprotein particle remodeling (TAS); very-low-density lipoprotein particle remodeling (TAS)
GO component: chylomicron (IDA); early endosome (TAS); extracellular region (NAS); extracellular space (IDA); extracellular vesicular exosome (IDA); intermediate-density lipoprotein particle (IDA); low-density lipoprotein particle (IDA); spherical high-density lipoprotein particle (IDA); very-low-density lipoprotein particle (IDA)
Domains: ApoC-II domain; Apolipoprotein C-II